Compound: N-Hydroxy-N-acetylcadaverine
KEGG compound C23101

[Properties]
  Formula: C7H16N2O2
  Exact mass: 160.1212
  Mol weight: 160.21

[Pathways]
  Biosynthesis of various siderophores (map00975)
  Metabolic pathways (map01100)
  Biosynthesis of secondary metabolites (map01110)

[Modules]
  Deferoxamine biosynthesis, lysine => deferoxamine E/B (M01053)

[Cross-references]
  PubChem: 520621143
